A drug

Properties
* Formula: C29H26FN7O
* Exact mass: 507.2183
* Mol weight: 507.56

Efficacy
* Antiparkinsonian, Phosphodiesterase 1 inhibitor

Targets
* PDE1

The drug described above: Lenrispodun (USAN)
KEGG drug D11883

Classification
* Target-based classification of drugs > Enzymes > Hydrolases (EC3) > Phosphodiesterases > PDE1

Comment
* Treatment of Parkinson's disease, cardiovascular diseases, and other neurological and cardiovascular diseases
* Chemical structure group: DG03118

Cross-references
* CAS: 1160521-50-5
* PubChem: 497620296
* PDB-CCD: 4QJ[PDBj]
